6-deoxy-6-sulfofructose-1-phosphate (2S)-3-sulfolactaldehyde-lyase (glycerone-phosphate-forming)
KEGG reaction R10760

Equation
6-Deoxy-6-sulfo-D-fructose 1-phosphate <=> Glycerone phosphate + (2S)-3-Sulfolactaldehyde

Compounds
Glycerone phosphate (C00111, C3H7O6P)
6-Deoxy-6-sulfo-D-fructose 1-phosphate (C20831, C6H13O11PS)
(2S)-3-Sulfolactaldehyde (C21181, C3H6O5S)

Substrate-product pairs
Glycerone phosphate / 6-Deoxy-6-sulfo-D-fructose 1-phosphate (RC00438)
6-Deoxy-6-sulfo-D-fructose 1-phosphate / (2S)-3-Sulfolactaldehyde (RC00439)

Pathways
Sulfoquinovose metabolism (map00566)
Metabolic pathways (map01100)

Modules
Sulfoquinovose degradation, sulfoglycolytic Embden-Meyerhof pathway, beta-sulfoquinovose => (S)-DHPS (M01049)

Enzymes
sulfofructosephosphate aldolase (EC 4.1.2.57)

Orthologs
sulfofructosephosphate aldolase (yihT, K01671): E. coli yihT

Cross-references
RHEA: 40518
